A human gene variant entry

Variations:
mutations; OmimVar: 608458

Networks:
Neuroactive ligand signaling (nt06544)

Diseases:
Neurodevelopmental disorder with infantile epileptic spasms (H02892)

Name of this variant: NCDN mutation
KEGG variant 23154v1, Homo sapiens
Type: Loss of function
Gene: NCDN  neurochondrin

References:
Fatima A et al. Monoallelic and bi-allelic variants in NCDN cause neurodevelopmental delay, intellectual disability, and epilepsy. Am J Hum Genet 108:739-748 (2021) doi:10.1016/j.ajhg.2021.02.015
